Reaction: ATP + L-Glutamate + L-Norleucine <-> ADP + Phosphate + L-gamma-Glutamyl-L-norleucine (SABIO-RK)

Escherichia coli: glutamate---cysteine ligase (EC 6.3.2.2), gshA (P0A6W9), gshA (P0A6X0), gshA (Q8X900). Source: Escherichia coli gamma-Glutamylcysteine Synthetase (PMID 11675389).
  L-Norleucine + ATP + L-Glutamate => ADP + L-gamma-Glutamyl-L-norleucine + Phosphate; cofactor Mn2+; recombinant; pH 8.2, 37 °C; concentration(L-Glutamate) 0.025 M, concentration(ATP) 0.01 M, Km(L-Norleucine) 0.0126 ± 0.0047 M, concentration(Mn2+) 0.01 M, Vmax 29.72 ± 3.056 mol s^-1 g^-1
Escherichia coli: glutamate---cysteine ligase (EC 6.3.2.2), gshA (P0A6W9), gshA (Q8X900), gshA (P0A6X0). Source: Escherichia coli gamma-Glutamylcysteine Synthetase (PMID 11675389).
  ATP + L-Norleucine + L-Glutamate => Phosphate + L-gamma-Glutamyl-L-norleucine + ADP; cofactor Mg2+; recombinant; pH 8.2, 37 °C; Vmax 9.167 ± 0.8333 mol s^-1 g^-1, concentration(Mg2+) 0.025 M, concentration(ATP) 0.01 M, Km(L-Norleucine) 0.0333 ± 0.0056 M, concentration(L-Glutamate) 0.025 M